Reaction catalysed:
- acetoin + NAD(+) + CoA = acetaldehyde + acetyl-CoA + NADH + H(+)
Rhea reactions: acetoin + NAD(+) + CoA = acetaldehyde + acetyl-CoA + NADH + H(+) (RHEA:27369)

This is EC 2.3.1.190, acetoin dehydrogenase system.
Other names: acetoin dehydrogenase
Class: Transferases (EC 2.-.-.-) > Acyltransferases (EC 2.3.-.-) > Transferring groups other than amino-acyl groups (EC 2.3.1.-)
Comments:
- Requires thiamine diphosphate.
- It belongs to the 2-oxoacid dehydrogenase system family, which also includes EC 1.2.1.104, EC 1.2.1.105, EC 1.2.1.25 and EC 1.4.1.27.
- With the exception of the glycine cleavage system, which contains 4 components, the 2-oxoacid dehydrogenase systems share a common structure, consisting of three main components, namely a 2-oxoacid dehydrogenase (E1), a dihydrolipoamide acyltransferase (E2), and dihydrolipoamide dehydrogenase (E3).
